Leigh Syndrome
Source: PathBank, through Pathway Commons. Organism: Homo sapiens.
These relations were computed from reaction records, so a cited paper may support only one of the underlying steps.

Relations between its molecules:
- ACAA2 catalyses a step that precedes the step catalysed by ACAT1 [PMID 676035, 3709573, 4721607, 7649996, 7775433, 7923814 and 14 more].
- ACAT1 catalyses a step that precedes the step catalysed by ACAA2 [PMID 676035, 3597357, 3709573, 4062874, 4721607, 7649996 and 17 more]; ACACA [PMID 5725512, 17371050, 20952656]; ACOT12 [PMID 5725512, 17371050]; DLAT [PMID 2198287, 3174635, 5725512, 9045657, 16049940, 17371050 and 2 more].
- ACOT12 catalyses a step that precedes the step catalysed by ACAT1 [PMID 5725512]; ACSS2 [PMID 6109001, 10843999, 11696000, 12623130, 15638818, 16423998 and 12 more]; DLAT.
- ACSS2 catalyses a step that precedes the step catalysed by ACACA [PMID 7732023, 9099716, 10677481, 10843999, 12623130, 16854592 and 8 more]; ACOT12, PKLR.
- Each of ACYP1, ALDH1B1 catalyses a step that precedes the step catalysed by ACSS2.
- ALDH2 catalyses a step that precedes the step catalysed by ACSS2 [PMID 10631996, 10843999]; PC.
- DLAT catalyses a step that precedes the step catalysed by ACACA, ACOT12; ACAT1 [PMID 2198287, 3174635, 5725512, 9045657, 16049940, 17371050 and 2 more].
- DLD catalyses a step that precedes the step catalysed by PDHA1, PDHB.
- GLO1 catalyses a step that precedes the step catalysed by GRHPR; HAGH [PMID 7684374, 8449929, 8550579, 9705294, 10508780, 15117945].
- GRHPR catalyses a step that precedes the step catalysed by GLO1.
- HAGH catalyses a step that precedes the step catalysed by GLO1, LDHA.
- LDHA catalyses a step that precedes the step catalysed by MDH1, ME1; PC [PMID 6548474, 9927705, 15987839]; PKLR [PMID 1296212, 2440048, 3003500, 4762917, 4797019, 4822504 and 6 more].
- LDHD catalyses a step that precedes the step catalysed by ME1, PC, PDHA1, PDHB.
- MDH1 catalyses a step that precedes the step catalysed by LDHA; ME1 [PMID 1935931, 1993674, 2775751, 3052244, 6625603, 7757881 and 10 more]; PCK1 [PMID 2981716, 6625603, 8325643, 9933076, 13438893, 15565635 and 3 more].
- ME1 catalyses a step that precedes the step catalysed by LDHA [PMID 1935931, 1993674, 1996957, 2440048, 3435492, 7757881 and 12 more]; LDHD [PMID 1993674, 11955284, 12127981]; MDH1; PC [PMID 1993674, 6548474]; PDHA1, PDHB [PMID 1993674, 12372595, 16436377]; PKLR [PMID 1296212, 1993674, 3003500, 4762917, 4797019, 4822504 and 4 more].
- PC catalyses a step that precedes the step catalysed by MDH1, PCK1, PKLR.
- PCK1 catalyses a step that precedes the step catalysed by MDH1; PKLR [PMID 1896471, 2040271, 2981716, 3126495, 8325643, 8967971 and 11 more].
- PKLR catalyses a step that precedes the step catalysed by ACACA, ME1, PC, PCK1; LDHA [PMID 1896471, 1996957, 2040271, 2440048, 3126495, 3435492 and 12 more].
- Coenzyme A is consumed under control of ACAA2, ACAT1, DLAT.
- acetaldehyde is consumed under control of ALDH1B1 [PMID 18196, 4065146, 7779080, 10631996, 18983992, 18983993 and 3 more]; ALDH2 [PMID 18196, 4065146, 8512495, 8850269, 9273829, 10631996 and 17 more].
- acetoacetyl-CoA is consumed under control of ACAA2, ACAT1, ACSS2.
- acetyl dihydrogen phosphate is consumed under control of ACYP1.
- acetyl-CoA is consumed under control of ACACA, ACOT12.
- acetic acid is consumed under control of ACSS2 [PMID 10843999].
- water is consumed under control of ALDH1B1, ALDH2, HAGH.
- hydron is consumed under control of LDHA, MDH1, ME1.
- ATP is consumed under control of ACACA, PC, PKLR.
- (R)-S-lactoylglutathione is consumed under control of GLO1, HAGH.
- NAD(+) is consumed under control of ALDH1B1, ALDH2, DLD, LDHA, MDH1.
- Each of GTP, GDP is consumed under control of PCK1.
- Each of adenosine 5'-monophosphate, diphosphate(4-), 5'-acetylphosphoadenosine is consumed under control of ACSS2.
- Each of NADPH, NADP(+) is consumed under control of ME1.
- carbon dioxide is consumed under control of ME1, PCK1.
- ADP is consumed under control of PKLR.
- glutathione is consumed under control of GLO1.
- NADH is consumed under control of LDHA, MDH1.
- methylglyoxal is consumed under control of GLO1 [PMID 7684374, 8449929, 9705294]; GRHPR.
- (R)-lactaldehyde is consumed under control of GRHPR.
- lipoamide is consumed under control of PDHA1, PDHB.
- hydrogencarbonate is consumed under control of ACACA [PMID 7732023, 9099716, 10677481, 16854592, 17223360, 18455495 and 6 more]; PC [PMID 4826475, 6548474, 9585002, 9597748, 10229653, 12437512 and 4 more].
- dihydrolipoamide is consumed under control of DLD [PMID 15355973].
- (S)-lactaldehyde is consumed under control of AKR1B1.
- oxaloacetic acid is consumed under control of MDH1, PCK1.
- (S)-malic acid is consumed under control of MDH1, ME1.
- pyruvic acid is consumed under control of LDHA, LDHD, ME1, PC, PDHA1, PDHB, PKLR.
- (R)-lactic acid is consumed under control of LDHD.
- (S)-lactic acid is consumed under control of LDHA.
- phosphoenolpyruvic acid is consumed under control of PCK1, PKLR.
- S(8)-acetyldihydrolipoamide is consumed under control of DLAT.
- Each of Coenzyme A, S(8)-acetyldihydrolipoamide is used to produce acetyl-CoA, dihydrolipoamide.
- acetaldehyde is used to produce acetic acid [PMID 224930, 10631996]; NADH, hydron.
- acetoacetyl-CoA is used to produce 5'-acetylphosphoadenosine, ATP, acetaldehyde, acetyl-CoA.
- acetyl dihydrogen phosphate is used to produce acetic acid.
- acetyl-CoA is used to produce ADP, Coenzyme A, acetic acid, malonyl-CoA, phosphoric acid.
- acetic acid is used to produce 5'-acetylphosphoadenosine.
- water is used to produce (R)-lactic acid, NADH, acetic acid, glutathione, hydron.
- hydron is used to produce (S)-lactic acid, (S)-malic acid, NAD(+), NADP(+).
- ATP is used to produce ADP, malonyl-CoA, oxaloacetic acid, phosphate(3-), phosphoenolpyruvic acid, phosphoric acid.
- (R)-S-lactoylglutathione is used to produce (R)-lactic acid, glutathione, hydron, methylglyoxal.
- NAD(+) is used to produce NADH, acetic acid, hydron, lipoamide, oxaloacetic acid, pyruvic acid.
- GTP is used to produce carbon dioxide, phosphoenolpyruvic acid; GDP [PMID 8774883, 11604548, 15780592, 17097148, 17604717, 18466115 and 2 more].
- Each of adenosine 5'-monophosphate, diphosphate(4-) is used to produce 5'-acetylphosphoadenosine, ATP, acetaldehyde.
- NADPH is used to produce (S)-malic acid, NADP(+).
- carbon dioxide is used to produce (S)-malic acid, GTP, NADP(+), oxaloacetic acid.
- ADP is used to produce ATP, pyruvic acid.
- glutathione is used to produce (R)-S-lactoylglutathione.
- NADH is used to produce (S)-lactic acid, (S)-malic acid, NAD(+).
- methylglyoxal is used to produce (R)-S-lactoylglutathione; (R)-lactaldehyde [PMID 2296157, 9823300, 12071861, 15987839].
- (R)-lactaldehyde is used to produce methylglyoxal [PMID 2296157, 15987839].
- lipoamide is used to produce S(8)-acetyldihydrolipoamide.
- hydrogencarbonate is used to produce ADP, malonyl-CoA, oxaloacetic acid, phosphate(3-), phosphoric acid.
- GDP is used to produce GTP [PMID 9853756, 11752597, 17084085]; oxaloacetic acid.
- dihydrolipoamide is used to produce NADH, hydron; lipoamide [PMID 15355973].
- NADP(+) is used to produce NADPH, carbon dioxide, hydron, pyruvic acid.
- (S)-lactaldehyde is used to produce propane-1,2-diol.
- oxaloacetic acid is used to produce (S)-malic acid, GDP, NAD(+), carbon dioxide, phosphoenolpyruvic acid.
- (S)-malic acid is used to produce NADH, NADPH, carbon dioxide, hydron, oxaloacetic acid, pyruvic acid.
- pyruvic acid is used to produce (R)-lactic acid, (S)-lactic acid, (S)-malic acid, ADP, NAD(+), NADP(+), S(8)-acetyldihydrolipoamide, oxaloacetic acid, phosphate(3-), phosphoenolpyruvic acid.
- 5'-acetylphosphoadenosine is used to produce ATP, acetic acid.
- (R)-lactic acid is used to produce pyruvic acid.
- (S)-lactic acid is used to produce NADH, hydron, pyruvic acid.
- phosphoenolpyruvic acid is used to produce ATP, GTP, oxaloacetic acid, pyruvic acid.
- Each of ACAA2, ACAT1 controls production of acetyl-CoA.
- ACACA controls production of ADP, malonyl-CoA, phosphoric acid.
- ACOT12 controls production of Coenzyme A, acetic acid.
- ACSS2 controls production of 5'-acetylphosphoadenosine, ATP, acetaldehyde, acetic acid.
- ACYP1 controls production of acetic acid.
- AKR1B1 controls production of propane-1,2-diol.
- Each of ALDH1B1, ALDH2 controls production of NADH, acetic acid, hydron.
- DLAT controls production of acetyl-CoA, dihydrolipoamide.
- DLD controls production of NADH, hydron; lipoamide [PMID 15355973].
- GLO1 controls production of (R)-S-lactoylglutathione, glutathione, methylglyoxal.
- GRHPR controls production of (R)-lactaldehyde, methylglyoxal.
- HAGH controls production of (R)-lactic acid, glutathione, hydron.
- LDHA controls production of (S)-lactic acid, NAD(+), NADH, hydron, pyruvic acid.
- LDHD controls production of (R)-lactic acid, pyruvic acid.
- MDH1 controls production of (S)-malic acid, NAD(+), NADH, hydron, oxaloacetic acid.
- ME1 controls production of (S)-malic acid, NADP(+), NADPH, carbon dioxide, hydron, pyruvic acid.
- PC controls production of ADP, oxaloacetic acid, phosphate(3-).
- PCK1 controls production of GDP, GTP, carbon dioxide, oxaloacetic acid, phosphoenolpyruvic acid.
- Each of PDHA1, PDHB controls production of S(8)-acetyldihydrolipoamide.
- PKLR controls production of ADP, ATP, phosphoenolpyruvic acid, pyruvic acid.
- Coenzyme A reacts with S(8)-acetyldihydrolipoamide, acetoacetyl-CoA.
- acetaldehyde reacts with NAD(+), water.
- acetoacetyl-CoA reacts with adenosine 5'-monophosphate, diphosphate(4-).
- acetyl-CoA reacts with ATP, hydrogencarbonate.
- water reacts with (R)-S-lactoylglutathione, NAD(+).
- hydron reacts with NADPH [PMID 11514595, 15972824]; NADH, carbon dioxide, oxaloacetic acid, pyruvic acid.
- ATP reacts with hydrogencarbonate, pyruvic acid.
- NAD(+) reacts with (S)-lactic acid, (S)-malic acid, dihydrolipoamide.
- GTP reacts with oxaloacetic acid.
- adenosine 5'-monophosphate reacts with diphosphate(4-).
- NADPH reacts with carbon dioxide, pyruvic acid.
- carbon dioxide reacts with GDP, phosphoenolpyruvic acid, pyruvic acid.
- Each of ADP, GDP reacts with phosphoenolpyruvic acid.
- glutathione reacts with methylglyoxal.
- NADH reacts with oxaloacetic acid, pyruvic acid.
- Each of lipoamide, hydrogencarbonate reacts with pyruvic acid.
- NADP(+) reacts with (S)-malic acid.
- diphosphate(4-) reacts with 5'-acetylphosphoadenosine.
- Found in complexes with one another: PDHA1, PDHB [PMID 11752427, 11795479, 14681455, 19081061, 19240034, 24534072 and 1 more].

Genes (23): ACAA2, ACACA, ACAT1, ACOT12, ACSS2, ACYP1, AKR1B1, ALDH1B1, ALDH2, DLAT, DLD, GLO1, GRHPR, HAGH, LDHA, LDHD, MDH1, ME1, PC, PCK1, PDHA1, PDHB, PKLR
Small molecules (39): (R)-S-lactoylglutathione; (R)-lactaldehyde; (R)-lactic acid; (S)-lactaldehyde; (S)-lactic acid; (S)-malic acid; 5'-acetylphosphoadenosine; ADP; ATP; Coenzyme A; GDP; GTP; NAD(+); NADH; NADP(+); NADPH; S(8)-acetyldihydrolipoamide; acetaldehyde; acetic acid; acetoacetyl-CoA; acetyl dihydrogen phosphate; acetyl-CoA; adenosine 5'-monophosphate; carbon dioxide; dihydrolipoamide; diphosphate(4-); glutathione; hydrogencarbonate; hydron; lipoamide; malonyl-CoA; methylglyoxal; oxaloacetic acid; phosphate(3-); phosphoenolpyruvic acid; phosphoric acid; propane-1,2-diol; pyruvic acid; water